# Prothoate
KEGG compound C19014

Properties
  Formula: C9H20NO3PS2
  Exact mass: 285.0622
  Mol weight: 285.3638

Classification
  Pesticides > Obsolete pesticides > Insecticides > Organophosphorus insecticides

Cross-references
  CAS: 2275-18-5
  PubChem: 124489686
  ChEBI: 82147
